FabT regulon
Lactobacillus casei ATCC 334, RegPrecise 3

Biological process: Fatty acid biosynthesis
Effector: Long-chain acyl-ACP
Regulator family: MarR
Regulator locus tag: LSEI_2120
Regulog: FabT - Lactobacillaceae
Regulator type: Transcription factor
Regulation mode: repressor
Size: 12 genes in 1 operons
Method: comparative genomics reconstruction; positions are relative to the first gene's start codon

Regulated operons:
- fabT-fabH-acpP-fabK-fabD-fabG-fabF-accB-fabZ-accC-accD-accA. Site: ACTTTGAATATCAAATC at -39 (score 6). Genes: fabT (LSEI_2120): Fatty acid biosynthesis transcriptional regulator FabT, MarR family; fabH (LSEI_2119): 3-oxoacyl-[acyl-carrier-protein] synthase, KASIII (EC 2.3.1.41); acpP (LSEI_2118): Acyl carrier protein; fabK (LSEI_2117): Enoyl-[acyl-carrier-protein] reductase [FMN] (EC 1.3.1.9); fabD (LSEI_2116): Malonyl CoA-acyl carrier protein transacylase (EC 2.3.1.39); fabG (LSEI_2115): 3-oxoacyl-[acyl-carrier protein] reductase (EC 1.1.1.100); fabF (LSEI_2114): 3-oxoacyl-(acyl-carrier-protein) synthase; accB (LSEI_2113): Biotin carboxyl carrier protein of acetyl-CoA carboxylase (EC 6.4.1.2); fabZ (LSEI_2112): (3R)-hydroxymyristoyl-[acyl carrier protein] dehydratase (EC 4.2.1.-); accC (LSEI_2111): Biotin carboxylase of acetyl-CoA carboxylase (EC 6.3.4.14); accD (LSEI_2110): Acetyl-coenzyme A carboxyl transferase beta chain (EC 6.4.1.2); accA (LSEI_2109): Acetyl-coenzyme A carboxyl transferase alpha chain (EC 6.4.1.2).
